Pathway: L-histidine degradation into L-glutamate
Organism: Staphylococcus aureus (strain bovine RF122 / ET3-1)

Class: Amino-acid degradation

Sub-pathway: N-formimidoyl-L-glutamate from L-histidine
Step 1 of 3: Histidine ammonia-lyase, gene hutH (SAB0008), UniProt Q2YUR3, EC 4.3.1.3
  L-histidine = trans-urocanate + NH4(+) [RHEA:21232]
  Location: Cytoplasm
  Evidence for the pathway: by sequence model
Step 3 of 3: Imidazolonepropionase, gene hutI (SAB2207c), UniProt Q2YYV8, EC 3.5.2.7
  4-imidazolone-5-propanoate + H2O = N-formimidoyl-L-glutamate [RHEA:23660]
  Cofactors: Zn(2+), Fe(3+)
  Location: Cytoplasm
  Evidence for the pathway: by sequence model

Sub-pathway: L-glutamate from N-formimidoyl-L-glutamate (hydrolase route)
Step 1 of 1: Formimidoylglutamase, gene hutG (SAB2211c), UniProt Q2YYV4, EC 3.5.3.8
  N-formimidoyl-L-glutamate + H2O = formamide + L-glutamate [RHEA:22492]
  Cofactors: Mn(2+)
  Evidence for the pathway: by sequence model
